L-threonine biosynthesis in Gillisella ampelina (strain ATCC BAA-846 / DSM 112012 / S4) (Agrobacterium vitis)

Class: Amino-acid biosynthesis

Sub-pathway: L-threonine from L-aspartate
Step 4 of 5: Homoserine kinase, gene thrB (Avi_1059), UniProt B9JT39, EC 2.7.1.39
  L-homoserine + ATP = O-phospho-L-homoserine + ADP + H(+) [RHEA:13985]
  Evidence for the pathway: by sequence model
